3-oxochola-1,4-dien-22-oyl-CoA + NADH + O2 + H(+) = 9alpha-hydroxy-3-oxochola-1,4-dien-22-oyl-CoA + NAD(+) + H2O
Rhea reaction RHEA:45984

Left side:
- 3-oxochola-1,4-dien-22-oyl-CoA [3-oxo-23,24-bisnorchola-1,4-dien-22-oyl-CoA(4−)]: CHEBI:83793; formula C43H60N7O18P3S, charge -4; SMILES C[C@H](C(=O)SCCNC(=O)CCNC(=O)[C@H](O)C(C)(C)COP(=O)([O-])OP(=O)([O-])OC[C@H]1O[C@@H](n2cnc3c(N)ncnc32)[C@H](O)[C@@H]1OP(=O)([O-])[O-])[C@H]1CC[C@H]2[C@@H]3CCC4=CC(=O)C=C[C@]4(C)[C@H]3CC[C@]12C
- NADH [NADH(2−)]: CHEBI:57945; formula C21H27N7O14P2, charge -2; SMILES NC(=O)C1=CN([C@@H]2O[C@H](COP(=O)([O-])OP(=O)([O-])OC[C@H]3O[C@@H](n4cnc5c(N)ncnc54)[C@H](O)[C@@H]3O)[C@@H](O)[C@H]2O)C=CC1
- O2 [dioxygen]: CHEBI:15379; formula O2, charge 0; SMILES O=O
- H(+) [hydron]: CHEBI:15378; formula H, charge 1; SMILES [H+]
Right side:
- 9alpha-hydroxy-3-oxochola-1,4-dien-22-oyl-CoA [9α-hydroxy-3-oxo-23,24-bisnorchola-1,4-dien-22-oyl-CoA(4−)]: CHEBI:85547; formula C43H60N7O19P3S, charge -4; SMILES C[C@H](C(=O)SCCNC(=O)CCNC(=O)[C@H](O)C(C)(C)COP(=O)([O-])OP(=O)([O-])OC[C@H]1O[C@@H](n2cnc3c(N)ncnc32)[C@H](O)[C@@H]1OP(=O)([O-])[O-])[C@H]1CC[C@H]2[C@@H]3CCC4=CC(=O)C=C[C@]4(C)[C@@]3(O)CC[C@]12C
- NAD(+) [NAD(1−)]: CHEBI:57540; formula C21H26N7O14P2, charge -1; SMILES NC(=O)c1ccc[n+]([C@@H]2O[C@H](COP(=O)([O-])OP(=O)([O-])OC[C@H]3O[C@@H](n4cnc5c(N)ncnc54)[C@H](O)[C@@H]3O)[C@@H](O)[C@H]2O)c1
- H2O [water]: CHEBI:15377; formula H2O, charge 0; SMILES O
Reaction SMILES (left to right): [H][C@@]12CCC3=CC(=O)C=C[C@]3(C)[C@@]1([H])CC[C@@]1(C)[C@@]2([H])CC[C@]1([H])[C@]([H])(C)C(=O)SCCNC(=O)CCNC(=O)[C@H](O)C(C)(C)COP(=O)([O-])OP(=O)([O-])OC[C@H]1O[C@@H](N2C=NC3=C2N=CN=C3N)[C@H](O)[C@@H]1OP(=O)([O-])[O-].NC(=O)C1=CN([C@@H]2O[C@H](COP(=O)([O-])OP(=O)([O-])OC[C@H]3O[C@@H](N4C=NC5=C4N=CN=C5N)[C@H](O)[C@@H]3O)[C@@H](O)[C@H]2O)C=CC1.O=O.[H+]>>[H][C@@]12CC[C@]([H])([C@]([H])(C)C(=O)SCCNC(=O)CCNC(=O)[C@H](O)C(C)(C)COP(=O)([O-])OP(=O)([O-])OC[C@H]3O[C@@H](N4C=NC5=C4N=CN=C5N)[C@H](O)[C@@H]3OP(=O)([O-])[O-])[C@@]1(C)CC[C@@]1(O)[C@@]2([H])CCC2=CC(=O)C=C[C@@]21C.NC(=O)C1=CC=C[N+]([C@@H]2O[C@H](COP(=O)([O-])OP(=O)([O-])OC[C@H]3O[C@@H](N4C=NC5=C4N=CN=C5N)[C@H](O)[C@@H]3O)[C@@H](O)[C@H]2O)=C1.[H]O[H]
Status: approved, chemically balanced.

Enzymes curated in Swiss-Prot (1 proteins, 1 organisms):
- Mycobacterium tuberculosis (strain ATCC 25618 / H37Rv): kshA, 3-ketosteroid-9-alpha-monooxygenase, oxygenase component (P71875; physiological direction left-to-right; experimental; PMID:21987574)

Literature: PMID:21987574
